Ethylene Dibromide
Homo sapiens, Comparative Toxicogenomics Database, MeSH D015946

Ethylene Dibromide binds to protein:
- MGMT (PMID 17226938)

Interactions in context:
- CYP2E1 protein results in increased metabolism of Ethylene Dibromide (PMID 10841534, 18350910)
- CYP2E1 protein results in increased oxidation of Ethylene Dibromide (PMID 1664256)
- GSTT1 gene SNP inhibits the reaction [GSTT1 protein results in increased glutathionylation of Ethylene Dibromide] (PMID 21781954, 21781954)
- GSTT1 protein affects the metabolism of and results in increased activity of Ethylene Dibromide (PMID 8565128)
- GSTT1 protein results in increased activity of Ethylene Dibromide (PMID 19664997)
- GSTT1 protein results in increased glutathionylation of Ethylene Dibromide (PMID 21781954)
- Ethylene Dibromide binds to and results in decreased activity of MGMT protein (PMID 12151404)
- MGMT protein affects the metabolism of and results in increased activity of Ethylene Dibromide (PMID 14645247)
- MGMT protein results in increased activity of and results in increased susceptibility to Ethylene Dibromide (PMID 10894884, 12151404)
- MGMT protein results in increased susceptibility to Ethylene Dibromide (PMID 17226938)
